methylbutenol biosynthesis

Source: MetaCyc pathway diagram

Processes:
1. DMAPP + H2O => isoprenyl alcohol + diphosphate
   catalysed by: 2-methyl-3-buten-2-ol synthase; methylbutenol synthase

Identifier: PWY-6913
